A biochemical reaction

Equation:
UDP-N-acetylmuramate + NAD+ <=> UDP-N-acetyl-3-(1-carboxyvinyl)-D-glucosamine + NADH + H+

Compounds:
NAD+ (C00003, C21H28N7O14P2)
NADH (C00004, C21H29N7O14P2)
H+ (C00080, H)
UDP-N-acetylmuramate (C01050, C20H31N3O19P2)
UDP-N-acetyl-3-(1-carboxyvinyl)-D-glucosamine (C04631, C20H29N3O19P2)

Substrate-product pairs:
NAD+ / NADH (RC00001)
UDP-N-acetylmuramate / UDP-N-acetyl-3-(1-carboxyvinyl)-D-glucosamine (RC02639)

Pathways:
Amino sugar and nucleotide sugar metabolism (map00520)
Peptidoglycan biosynthesis (map00550)
Metabolic pathways (map01100)
Biosynthesis of nucleotide sugars (map01250)

Modules:
UDP-MurNAc biosynthesis, Fru-6P => UDP-MurNAc (M00995)

The reaction described above: UDP-N-acetylmuramate:NADP+ oxidoreductase
KEGG reaction R03191

Enzymes:
UDP-N-acetylmuramate dehydrogenase (EC 1.3.1.98)

Orthologs:
UDP-N-acetylmuramate dehydrogenase (murB, K00075): E. coli murB

Comment:
NADP+ (see R03192)
